Occurrence, Cytoplasmic vacuolization (hepatocyte) leads to Induction, Microvesicular fat
Key event relationship 851, AOP-Wiki
Upstream event: Occurrence, Cytoplasmic vacuolization (hepatocyte)
Downstream event: Induction, Microvesicular fat

Part of:
- Phospholipase A2 (LPLA2) inhibitors leading to hepatotoxicity (AOP 130)